ephrin b
Organism: Homo sapiens
Source: Almen2009, functional category of intercellular communication
Parent category: ligand

Members (3):
EFNB1, EFNB2, EFNB3